Organism: Saccharomyces cerevisiae S288C
Assembly: Heterodimer

Components:
- PHO85 (Cyclin-dependent protein kinase PHO85, UniProt P17157), 1 copy
- CLG1 (PHO85 cyclin CLG1, UniProt P35190), 1 copy

EC: 2.7.11.22
Rhea reactions: RHEA:17989, RHEA:46608
Evidence: physical interaction evidence used in manual assertion (ECO:0000353); intact:EBI-1150911
References: PMID 28357278

Complex: CLG1-PHO85 kinase complex
Complex Portal accession: CPX-1693

Cyclin-dependent protein kinase with a role in cell integrity and polarized cell growth. Phosphorylates the chaperone protein SSA1 (P10591), a chaperone that is essential for protection of the cyclin CLN3 (P13365), essential for the control of the cell cycle at the G1/S (start) transition, from the degradation machinery. Acts to positively regulate autophagy through promoting the degradation of SIC1, a negative regulator of autophagy.

Gene Ontology: cyclin-dependent protein serine/threonine kinase activity (GO:0004693); cyclin-dependent protein kinase holoenzyme complex (GO:0000307); regulation of cell cycle (GO:0051726); positive regulation of macroautophagy (GO:0016239)